TEKTL1 (Homo sapiens): relations recorded in Comparative Toxicogenomics Database

TEKTL1 is affected by Resveratrol [PMID 23557933]; benzo[a]pyrene [PMID 27901495].